TAS2R1
Class: G protein-coupled receptor
Family: Taste 2 receptors
Genes: human TAS2R1

Ligands:
Approved drug: dextromethorphan (agonist; human; PMID 20022913)
Approved drug: nirmatrelvir (agonist; human; PMID 37806252)
Approved drug: ritonavir (agonist; human; PMID 37625013)
L-Phe-Phe-Phe (agonist; pEC50 3.4; human; PMID 20599705)
L-Trp-Trp-Trp (agonist; human; PMID 23214402)
cohumulone (agonist; pEC50 6.7; human)
taurolithocholic acid-3-sulphate (agonist; human; PMID 37286811)